Automatic matches of the figure's words to Homo sapiens gene names (unchecked): MTOR, ELF2, EIF4E, IGF1

Caption: A large contributing factor to cancer cachexia is the presence of inflammatory cytokines such as TNF-α which act to both suppress appetite and stimulate the proteasomal degredation pathway through activation of NF-κB. Testosterone may work to directly decrease the inflammatory cytokine burden, downstream to suppress upregulation of MuRF-1 and MAFbx or a combination of both pathways. Testosterone treatment, in conjunction with oral amino acid supplements, may then help tip the balance away from muscle degradation and improve quality of life in patients suffering from cancer cachexia.
Paper: Pathogenesis of Muscle Wasting in Cancer Cachexia: Targeted Anabolic and Anti-Catabolic Therapies. Kimberlee Burckart, et al. Curr Opin Clin Nutr Metab Care. ;13(4):410-416. PMC4618842, F1
Pathway figure: Pathogenesis of Muscle Wasting in Cancer Cachexia: Targeted Anabolic and Anti-Catabolic Therapies
